Changes in proteins or metabolites of lipid metabolism pathway affect the life cycle of HBV: potential targets for HBV suppression
Multifaceted Interaction Between Hepatitis B Virus Infection and Lipid Metabolism in Hepatocytes: A Potential Target of Antiviral Therapy for Chronic Hepatitis B. Jiaxuan Zhang, et al. Front Microbiol. 2021;12:636897. PMC7991784, F2

Changes in proteins or metabolites of lipid metabolism pathway affect the life cycle of HBV: potential targets for HBV suppression. Firstly, inhibition of FAS activity decreased fatty acid (FA) synthesis and then suppressed HBV production and secretion (; ; ). An increasing level of different FA would induce a different effect on HBV, such as promotion of HBV replication and expression by palmitate or stearate (), while suppression of HBV by arachidonic acid (). As cholesterol is the necessary component of HBV particle, inhibition of HMGCR or SQLE decreased cholesterol biosynthesis and suppressed HBV production (; ). Increased HBV replication could be induced through LXR activation by oxysterols or FXR activation by bile acid (; ; ). And inhibition of ApoE decreased HBV infection, production, or secretion (). Besides, decreasing PC synthesis inhibited HBV replication (; ), and inhibition of RXR increased HBV infection (). Red or green boxes indicated increased or decreased levels of lipid and lipid metabolism-related proteins, respectively. (Apo, apolipoprotein; FA, fatty acid; FAS, Fatty acid synthetase; FXR, farnesoid X receptor; HBV, hepatitis B virus; HMGCR, hydroxymethylglutaryl coenzyme A reductase; LXR, liver X receptor; PC, phosphatidylcholine; RXR, retinoid X receptor; SQLE, Squalene monooxygenase).

Candidate Homo sapiens genes, from OCR of the figure and alias matching: FAS, APOE, PC, SQLE, HMGCR
